Pathway figure: Mammalian canonical Toll-like receptor 4 (TLR4) signaling pathways: myeloid differentiation factor 2 (Myd88)-dependent (yellow) and Myd88-independent (pink) downstream signaling
Paper: Beyond TLR4 and Its Alternative Lipopolysaccharide (LPS) Sensing Pathways in Zebrafish. Dara V. Grebennikova, et al. Genes (Basel). 2025 Sep;16(9). PMC12469797, F1
Automatic matches of the figure's words to Danio rerio gene names (unchecked): tirap, myd88, traf3, irak1, traf6, irak4, tbk1, irf3, irf7, il6, il10
Automatic matches of the figure's words to Homo sapiens gene names (unchecked): LBP, TLR4, TIRAP, MYD88, TRAF3, IRAK1, TRAF6, IRAK4, TBK1, IRF3, IRF7, CXCL10, CCL5

Caption: Mammalian canonical Toll-like receptor 4 (TLR4) signaling pathways: myeloid differentiation factor 2 (Myd88)-dependent (yellow) and Myd88-independent (pink) downstream signaling. Nuclear factor kappa-light-chain-enhancer of activated B cells (NF-κB) is activated, and pro-inflammatory cytokines are produced when the TLR4/myeloid differentiation factor 2/cluster of differentiation 14 (TLR4/MD-2/CD14) complex recognizes lipopolysaccharide (LPS), starting the MyD88-dependent pathway at the plasma membrane. However, when the MyD88-independent (Toll/interleukin-1 receptor domain-containing adapter-inducing interferon-β (TRIF)-dependent) route takes place following TLR4 incorporation into endosomes, it leads to interferon regulatory factor 3 (IRF3) and IRF7 activation and the generation of type I interferons. When exposed to Gram-negative bacterial LPS endotoxins, animals can generate both quick inflammatory/anti-inflammatory reactions and antiviral defenses because of this dual signaling pathway
